Contraceptives, Oral, Combined
Rattus norvegicus, Comparative Toxicogenomics Database, MeSH D003277

Interactions in context:
- [Contraceptives, Oral, Combined co-treated with Methyltestosterone] results in decreased expression of PCNA protein (PMID 10964026)
- [Contraceptives, Oral, Combined co-treated with Methyltestosterone] results in increased expression of PGR protein (PMID 10964026)
